MNXR201630: reaction in the MetaNetX namespace

Reaction: 2-oxoglutarate (MNXM1368744) [side 1] + hexanedioate (MNXM2800) [side 2] = 2-oxoglutarate (MNXM1368744) [side 2] + hexanedioate (MNXM2800) [side 1]
Mass and charge balanced. Transport between compartments.
Compounds:
- 2-oxoglutarate (MNXM1368744; chebi:16810), C5H4O5, charge -2, SMILES O=C([O-])CCC(=O)C(=O)[O-]
- hexanedioate (MNXM2800; chebi:17128), C6H8O4, charge -2, SMILES O=C([O-])CCCCC(=O)[O-]

The same reaction in each source database:
- Rhea 71743: hexanedioate(in) + 2-oxoglutarate(out) = hexanedioate(out) + 2-oxoglutarate(in)
